mulberroside A
Homo sapiens, Comparative Toxicogenomics Database, MeSH C420606

Mulberroside A results in decreased expression of mRNA:
- ABCB1 (PMID 24530447)

Mulberroside A affects the localization of protein:
- RELA (PMID 24530447)

Interactions in context:
- mulberroside A inhibits the reaction [[NR1I2 protein results in increased susceptibility to Rifampin] which results in increased expression of ABCB1 mRNA] (PMID 27918128)
- mulberroside A inhibits the reaction [[NR1I2 protein results in increased susceptibility to Rifampin] which results in increased expression of ABCB1 protein] (PMID 27918128)
- mulberroside A results in decreased expression of and results in decreased activity of ABCB1 protein (PMID 24530447)
